Organisms with evidence: Azoarcus evansii
Source: MetaCyc

Reactions in order:
1. anthranilate + coenzyme A + ATP => anthraniloyl-CoA + AMP + diphosphate (EC 6.2.1.32)
   enzyme: aminobenzoate-CoA ligase, gene not recorded (protein anaerobic aminobenzoate-CoA ligase)
   enzyme: 2-aminobenzoate-CoA ligase [Thauera aromatica], encoded by bcla (Q8GQN9)
   enzyme: aminobenzoate-CoA ligase [Azoarcus evansii], encoded by bzda (Q8VUF1)
   enzyme: 2-aminobenzoate-CoA ligase [Azoarcus evansii], encoded by abmG1 (Q93FC0), abmG2 (Q93FB2)
   enzyme: anthranilate-CoA ligase [Allostigmatella aurantiaca Sg a15], encoded by auaEII (F3Y661); cofactors: Mg2+
   enzyme: anthranilate-CoA ligase, encoded by rauF (S6BVH5)
   enzyme: anthranilate-coenzyme A ligase [Pseudomonas aeruginosa], encoded by pqsA (PA0996)
2. anthraniloyl-CoA + oxygen + 2 NAD(P)H + 2 H+ => 2-amino-5-oxocyclohex-1-enecarboxyl-CoA + H2O + 2 NAD(P)+ (EC 1.14.13.40)
   enzyme: 2-aminobenzoyl-CoA monooxygenase/reductase [Azoarcus evansii], encoded by abmA (Q93FB8); cofactors: FAD

Genes (8): bcla, bzda, abmG1, auaEII, abmG2, rauF, pqsA, abmA

The pathway described above is: anthranilate degradation II (aerobic)

Identifier: PWY-6077
Synonyms: anthranilate degradation II (aerobic),2-aminobenzoate degradation (aerobic)
Pathway class: 2-Aminobenzoate Degradation
Expected taxonomic range: Pseudomonadota
References: PMID 2176602, 1315272, 18378589, 11514509

Summary:
General Background

Four types of aromatic compounds degradation pathways are thought to occur in different types of bacteria:

Aerobic organisms take advantage of the availability of molecular oxygen, and use oxygenases that introduce hydroxyl groups and cleave the aromatic ring. These pathways usually lead to a few central intermediates such as catechol, protocatechuate, and gentisate (see anthranilate degradation I (aerobic)).

Facultative aerobes utilize two types of pathways, depending on the availability of oxygen. When oxygen is present, these organisms use the so-called "hybrid" type of aerobic metabolism for some aromatic compounds, including benzoate, anthranilate and phenylacetate. These pathways use coenzyme A to activate and form thioesters of the substrates, followed by an oxygenase/reductase step to dearomatize (but not cleave) the ring. Cleavage of the dearomatized ring does not require oxygen (see anthranilate degradation II (aerobic)). Under anaerobic conditions, facultative aerobes and phototrophs use a reductive aromatic metabolism. The aromatic compounds are activated by coenzyme A to an active intermediate that can be transformed to important central intermediate such as benzoyl-CoA. Reduction of the aromatic ring of benzoyl-CoA is catalyzed by benzoyl-CoA reductase and is driven by the hydrolysis of 2 ATP molecules (see anthranilate degradation III (anaerobic)).

Strict anaerobes utilize a completely different and not well characterized benzoyl-coenzyme A reductase that does not utilize ATP [PMID 18378589].

About This Pathway

The facultative aerobe Azoarcus evansii processes several aromatic compounds by aerobic pathways that belong to the second type. In these "hybrid" pathways oxygen is used to introduce hydroxyl groups, as in the classic aerobic pathways. However, the aromatic ring is reduced and CoA thioesters are used, as in the anaerobic route. In addition, ring cleavage also does not require oxygen.

The first step in the degradation of anthranilate by this pathway is its activation to a CoA ester, which is catalyzed by 2-aminobenzoate-CoA ligase. This organism has several such enzymes, some of which induced under aerobic conditions, and some under anaerobic conditions. The aerobic alleles are encoded by the almost identical abmG1 and abmG2 genes [PMID 1315272, 11514509]. The activated form anthraniloyl-CoA is then converted by 2-amninobenzoyl-CoA monooxygenase/reductase to a non-aromatic cis-dihydrodiol, 2-amino-5-oxocyclohex-1-enecarboxyl-CoA. The exact nature of the subsequent ring cleavage reaction and the intermediates downstream has not been studied yet [PMID 2176602].
